Modulation of host AKT pathway by L
Leishmania donovani inhibits macrophage apoptosis and pro-inflammatory response through AKT-mediated regulation of β-catenin and FOXO-1. Purnima Gupta, et al. Cell Death Differ. 2016 Nov 1;23(11):1815-1826. PMC5071566, F8

Modulation of host AKT pathway by L. donovani for successful survival. L. donovani activates host AKT by phosphorylation on serine and threonine residues, which in turn imparts a dual effect on the downstream signaling pathway: 1. Inactivation of GSK-3β by phosphorylation at Ser9 residue resulting in inhibition of Ser33/37 phosphorylation-mediated degradation of β-catenin and 2. Phosphorylation of β-catenin at Ser552 leading to its nuclear localization with concomitant inactivation of FOXO-1 by phosphorylation at Ser256 causing its cytosolic translocation. Overall these effects help parasite survival by inhibiting host cell apoptosis on one hand and modulating inflammatory responses on the other

Possible Homo sapiens genes, matched automatically to the figure's text: GSK3B, CTNNB1, FOXQ1
